chlorine dioxide
Rattus norvegicus, Comparative Toxicogenomics Database, MeSH C025109

Effects on cell and tissue processes:
- chlorine dioxide affects dendritic spine development, in Cerebral Cortex, Pyramidal Cells (PMID 2213920)
